# (6Z,9Z,12Z)-Octadecatrienoic acid
KEGG compound C06426
Also called: 6,9,12-Octadecatrienoic acid; gamma-Linolenic acid; Gamolenic acid

## Properties
- Formula: C18H30O2
- Exact mass: 278.2246
- Mol weight: 278.43

## Reactions
- Linoleate + 2 Reduced ferredoxin + Oxygen + 2 H+ <=> (6Z,9Z,12Z)-Octadecatrienoic acid + 2 Oxidized ferredoxin + 2 H2O (R07063, EC 1.14.19.46)
- gamma-Linolenoyl-CoA + H2O <=> CoA + (6Z,9Z,12Z)-Octadecatrienoic acid (R08181, EC 3.1.2.2)

## Pathways
- Linoleic acid metabolism (map00591)
- Biosynthesis of unsaturated fatty acids (map01040)
- Metabolic pathways (map01100)

## Classification
- Compounds with biological roles > Lipids > Fatty acids > Unsaturated fatty acids
- Lipids > FA  Fatty acyls > FA01 Fatty Acids and Conjugates > FA0103 Unsaturated fatty acids > Polyunsaturated fatty acids
- Phytochemical compounds > Fatty acids related compounds > Fatty acids > Unsaturated fatty acids

## Comment
- Same as: D07213

## Cross-references
- CAS: 506-26-3
- PubChem: 8661
- ChEBI: 28661
- LIPIDMAPS: LMFA01030141
- KNApSAcK: C00001226
- J-GLOBAL: J12.229G
